Huangqin-Tang
Mus musculus, Comparative Toxicogenomics Database, MeSH C439205

Interactions in context:
- Huangqin-Tang inhibits the reaction [Trinitrobenzenesulfonic Acid results in increased expression of IL1B mRNA] (PMID 25576893)
- Huangqin-Tang inhibits the reaction [Trinitrobenzenesulfonic Acid results in increased expression of IL6 mRNA] (PMID 25576893)
- Huangqin-Tang inhibits the reaction [Trinitrobenzenesulfonic Acid results in increased activity of MPO protein] (PMID 25576893)
- Huangqin-Tang inhibits the reaction [Trinitrobenzenesulfonic Acid results in increased expression of PTGS2 protein] (PMID 25576893)
- Huangqin-Tang inhibits the reaction [Trinitrobenzenesulfonic Acid results in increased expression of TNF mRNA] (PMID 25576893)

Effects on cell and tissue processes:
- Huangqin-Tang inhibits the reaction [Trinitrobenzenesulfonic Acid results in increased neutrophil migration], in Colon (PMID 25576893)
